Srividhya2006_CellCycle (BioModels BIOMD0000000196)

Organism: Eukaryota
Publication: PMID 16473373
Annotated as: Reactome REACT_152, GO:0022402

In this model the values of "free CDK" (Id: x2), "cdc25_P" (x4) "Wee1_P" (Id: y5) and "APC" (Id: y6) are assigned using the parameters describing the total concentrations totcdk (Id: c)), totcdc5, totwee1 and totAPC. So if you want to change the levels of these proteins, you need to change the values ofthese parameters.

Compartments: cell (size 1) GO:0005623

Species
- cyclin: symbol x1; initial 0.01; UniProt P14635 CCNB1; GO:0016538
- free CDK: symbol x2; fixed; UniProt P06493 CDK1; GO:0004672
- MPF: symbol x3; initial 0.1; UniProt P06493 CDK1; UniProt P14635 CCNB1; GO:0031387
- cdc25_P: symbol x4; fixed; UniProt P04821 CDC25; UniProt P30304 CDC25A; KEGG C00562
- Wee1: symbol x5; initial 0.1; UniProt P30291 WEE1
- APC_P: symbol x6; initial 0.1; KEGG C00562; GO:0005680
- cell_mass: symbol m; initial 0.473; GO:0005623
- cdc25: symbol y4; initial 0.9; UniProt P04821 CDC25; UniProt P30304 CDC25A
- Wee1_P: symbol y5; fixed; UniProt P30291 WEE1; KEGG C00562
- APC: symbol y6; fixed; GO:0005680
- Pre_MPF: initial 0.2; UniProt P06493 CDK1; InterPro IPR015454; GO:0031387; GO:0000307

Reactions
1. cyclin  synthesis: (nothing) => cyclin
   rate = Mass_Action_0(vf)
   GO:0010467
2. cyclin/cdk complex formation: cyclin + free CDK => Pre_MPF
   rate = Mass_Action_2(kf, x1, x2)
   Reactome REACT_6216.2
3. cyclin degradation: cyclin => (nothing)
   modifier: APC_P (raises the rate)
   rate = x1 * (kc + Bc * x6)
   GO:0008054
4. MPF cyclin subunit degradation: MPF => free CDK
   modifier: APC_P (raises the rate)
   rate = kd * (1 + B2 * x6) * x3
   Reactome REACT_6914.2
5. Pre-MPF -> MPF transition: Pre_MPF => MPF
   modifier: cdc25_P (raises the rate)
   rate = vM1 * (1 + a1 * x4 / (Ka + x4)) * Pre_MPF / (j1 + Pre_MPF)
   Reactome REACT_6255.1
6. MPF -> Pre-MPF transition: MPF => Pre_MPF
   modifier: Wee1 (raises the rate)
   rate = vM1_2 * (1 + B1 * x5 / (Ka + x5)) * x3 / (j1_2 + x3)
   Reactome REACT_6178.2
7. cdc25 phosphorylation: cdc25 => cdc25_P
   modifiers: cell_mass (raises the rate), MPF (raises the rate)
   rate = vM2 * (1 + a2 * m * x3 / (Ka + m * x3)) * (1 - x4) / (j2 + 1 - x4)
   Reactome REACT_2119.3, GO:0016310
8. cdc25 dephosphorylation: cdc25_P => cdc25
   rate = vM2_2 * x4 / (j2_2 + x4)
   GO:0016311
9. wee1 dephosphorylation: Wee1_P => Wee1
   rate = vM3 * (1 - x5) / (j3_2 + 1 - x5)
   GO:0016311
10. wee1 phosphorylation: Wee1 => Wee1_P
   modifiers: MPF (raises the rate), cell_mass (raises the rate)
   rate = vM3_2 * (1 + B3 * m * x3 / (Ka + m * x3)) * x5 / (j3 + x5)
   Reactome REACT_1944.2, GO:0016310
11. APC phosphorylation: APC => APC_P
   modifiers: cell_mass, MPF
   rate = vM4 * (1 + a4 * m * delay(x3, tau) / (Ka + m * delay(x3, tau))) * (1 - x6) / (j4 + 1 - x6)
   GO:0016310
12. APC dephosphorylation: APC_P => APC
   rate = vM4_2 * x6 / (j4_2 + x6)
   GO:0016311
13. cell growth: (nothing) => cell_mass
   rate = mu * m * (1 - m / a)
   GO:0016049

Rules and equations
- x4 = totcdc25 - y4
- y5 = totwee1 - x5
- y6 = totAPC - x6
- x2 = c - Pre_MPF - x3

Functions
- Mass_Action_0(k1) = k1
- Mass_Action_2(k1, S1, S2) = k1 * S1 * S2
- Mass_Action_1(k1, S1) = k1 * S1

Parameters
vf = 0.215; kf = 1; kc = 0.05; Bc = 3.5; kd = 0.2; B2 = 3.3; vM1 = 0.7; a1 = 1.2; Ka = 0.5; j1 = 0.01; B1 = 5; vM1_2 (v'M1) = 0.55
j1_2 (j'1) = 0.01; vM2 = 0.41; a2 = 1; j2 = 0.01; vM2_2 (v'M2) = 1; j3 (j'3) = 0.01; j2_2 (j'2) = 0.01; vM3 = 1; j3_2 (j3) = 0.01; vM3_2 (v'M3) = 1; B3 = 1; vM4 = 0.7
a4 = 2; tau = 5; j4 = 0.01; vM4_2 (v'M4) = 1; j4_2 (j'4) = 0.01; mu = 0.01; a = 10; totcdc25 = 1; totwee1 = 1; totAPC = 1; c (totcdk) = 1.1

Events
- cell_division: when x3 < 0.2, set m = m / 2